Organism: Mus musculus
Source: CellChatDB v2

Ligand -> receptor pairs (+ joins subunits):
- Vegfa -> Flt1 (secreted signaling; KEGG: mmu04370; PMID 16633338)
- Vegfa -> Kdr (secreted signaling; KEGG: mmu04370; PMID 16633338)
- Vegfb -> Flt1 (secreted signaling; KEGG: mmu04370; PMID 16633338)
- Vegfc -> Flt4 (secreted signaling; KEGG: mmu04370; PMID 16633338)
- Vegfc -> Kdr (secreted signaling; KEGG: mmu04370; PMID 16633338)
- Vegfd -> Flt4 (secreted signaling; KEGG: mmu04370; PMID 16633338)
- Vegfd -> Kdr (secreted signaling; KEGG: mmu04370; PMID 16633338)
- Pgf -> Flt1 (secreted signaling; KEGG: mmu04370; PMID 16633338)
- Vegfa -> Flt1+Kdr (secreted signaling; PMID 16633338)
- Vegfc -> Flt4+Kdr (secreted signaling; PMID 16633339)
- Vegfd -> Flt4+Kdr (secreted signaling; PMID 16633340)

Co-stimulatory receptors: Nrp1, Nrp2
Ligand-side genes: Pgf (Placenta growth factor); Vegfa (Vascular endothelial growth factor A, long form); Vegfb (Vascular endothelial growth factor B); Vegfc (Vascular endothelial growth factor C); Vegfd (Vascular endothelial growth factor D)
Receptor genes: Flt1 (Vascular endothelial growth factor receptor 1); Flt4 (Vascular endothelial growth factor receptor 3); Kdr (Vascular endothelial growth factor receptor 2)

Signalling family: VEGF signalling